AP1S2: pathway-derived functional interactions
Reactome functional interaction network. Organism: Homo sapiens.

AP1S2 is acted on by [catalysis, same complex, shared input] DNM2.
AP1S2 is functionally linked, without direction, to [same complex, shared input] ARF1, ARRB1, B2M, CD74, CLTA, CLTC, HLA-A, HLA-DPA1, HLA-DPB1, HLA-DQA1, HLA-DQA2, HLA-DQB1, HLA-DQB2, HLA-DRA, HLA-DRB1, HLA-DRB3, HLA-DRB4, HLA-DRB5, PACS1, SH3GL2.
AP1S2 is functionally linked, without direction, to [same complex] AP1B1, AP1G1, AP1M1, AP1M2, CLVS1, CLVS2.
AP1S2 is functionally linked, without direction, to [shared input] DNAJC6, HSPA8.